Changes in bone metabolism caused by cold environment
Bone Modelling and Remodelling in Cold Environment. Leyi Xue, et al. Biomolecules. 2025 Apr;15(4). PMC12025219, F3

Changes in bone metabolism caused by cold environment. Cold exposure promotes bone loss by inhibiting osteogenesis and enhancing osteoclastic metabolism. In bone resorption, there is an increase in the number of OCs/bone surface, in addition to a significant increase in OC surface area, number of OCs, and percentage of eroded surface. Cold can also affect biomarkers of bone remodelling and blood-bone immune crosstalk, with an increase in SOST, RANKL, and CTX-1. This is because sympathetic nerve activation by low temperature leads to β-adrenergic receptor activation and subsequent initiation of OCs-associated bone resorption. In bone formation, the bone formation rate/bone surface decreases significantly, as well as a significant decrease in the percentage of mineralised surface, bone formation rate, number of OBs, and bone-like thickness. In addition, OCN levels are increased. With WBC, OPG/RANKL increases in the high-fitness group and decreases in the low-fitness group. PTH increases significantly after cold, while P1NP and β-CTX decreases significantly. Cold exposure also significantly upregulates Runx2 in the process of osteogenic differentiation of MSC, as well as the expression of OPN, BSP, and Col1. At the same time, phosphorylation of the p38 MAPK pathway is activated to promote osteogenic differentiation of BMSCs. This complex phenomenon is explained by the fact that cold exposure induces changes in bone metabolism and morphology by increasing sympathetic tone and increasing BAT. BAT can accelerate bone resorption through the secretion of FGF21, IL-6, and leptin. On the other hand, the regulation of bone metabolism by BAT is positive in humans, as it upregulates the levels of ALP, OCN, and Runx2, promotes osteogenic differentiation, and can reduce the resorption capacity of OCs, diminishing their resorption capacity

Text mining of the figure suggests these Homo sapiens genes: RUNX2, SOST, FGF21, UCP1
